Pathway figure: Functional enrichment of alternative splicing events with NEASE reveals insights into tissue identity and diseases
Paper: Functional enrichment of alternative splicing events with NEASE reveals insights into tissue identity and diseases. Zakaria Louadi, et al. Genome Biol. 2021;22:327. PMC8638120, F3
Candidate Homo sapiens genes, from OCR of the figure and alias matching: STX18, NSF, ATP6V0A2, ATP6V0A1, NAPA, STX2, ATP6V1G1, CLTC, DNM2, CACNA1A, AP2A2, CLTA, CLTB, DNM3, DNM1

Caption: NEASE visually highlights the impact of the AS regulation at the interactome level. The gray nodes represent proteins from the pathway and the red nodes represent genes with AS events. Red edges represent the affected interactions for the nodes with known DDIs, DMIs, or co-resolved structures. The visualization of the pathway “Synaptic vesicle cycle” from the KEGG database for the exons upregulated in the neural tissues shows that the splicing in the genes CLTA and CLTB is co-regulated and affects the interactions of the same complex. Similarly, NEASE highlights the importance of the domain ATP6V0A1 which is upregulated in neural tissues and binds seven proteins from the “Synaptic vesicle cycle” pathway
